EC 6.3.2.4: D-alanine--D-alanine ligase (part 1 of 2)

Reaction catalysed:
- 2 D-alanine + ATP = D-alanyl-D-alanine + ADP + phosphate + H(+)
Other names: alanine:alanine ligase (ADP-forming); alanylalanine synthetase; D-Ala-D-Ala synthetase; D-alanylalanine synthetase; D-alanyl-D-alanine synthetase
Comments:
- Involved with EC 6.3.2.7 or EC 6.3.2.13, EC 6.3.2.8, EC 6.3.2.9 and EC 6.3.2.10 in the synthesis of a cell-wall peptide.
Class: Ligases (EC 6.-.-.-) > Forming carbon-nitrogen bonds (EC 6.3.-.-) > Acid--amino-acid ligases (peptide synthases) (EC 6.3.2.-)
Rhea reactions: 2 D-alanine + ATP = D-alanyl-D-alanine + ADP + phosphate + H(+) (RHEA:11224)
Cofactors recorded on its proteins: Mg(2+) (586), Mn(2+) (586)
Pathways recorded on its proteins:
- Cell wall biogenesis; peptidoglycan biosynthesis (587)

Swiss-Prot proteins (587 in 569 organisms):
- Acaryochloris marina (strain MBIC 11017): ddl (B0CEL5)
- Acetivibrio thermocellus (strain ATCC 27405 / DSM 1237 / JCM 9322 / NBRC 103400 / NCIMB 10682 / NRRL B-4536 / VPI 7372) (Clostridium thermocellum): ddl (A3DGS7)
- Acidiphilium cryptum (strain JF-5): ddl (A5FUL3)
- Acidovorax ebreus (strain TPSY) (Diaphorobacter sp. (strain TPSY)): ddl (B9MFR0)
- Acidovorax sp. (strain JS42): ddl (A1WC04)
- Acinetobacter baumannii (strain AB0057): ddl (B7ICE3)
- Acinetobacter baumannii (strain AB307-0294): ddl (B7GV75)
- Acinetobacter baumannii (strain ACICU): ddl (B2I1J3)
- Acinetobacter baumannii (strain ATCC 17978 / DSM 105126 / CIP 53.77 / LMG 1025 / NCDC KC755 / 5377): ddl (A3M9X9)
- Acinetobacter baumannii (strain AYE): ddl (B0V9F7)
- Acinetobacter baumannii (strain SDF): ddl (B0VNZ7)
- Acinetobacter baylyi (strain ATCC 33305 / BD413 / ADP1): ddl (Q6F705)
- Actinobacillus pleuropneumoniae serotype 3 (strain JL03): ddl (B0BRH9)
- Actinobacillus pleuropneumoniae serotype 5b (strain L20): ddl (A3MY92)
- Actinobacillus pleuropneumoniae serotype 7 (strain AP76): ddl (B3GZL0)
- Actinobacillus succinogenes (strain ATCC 55618 / DSM 22257 / CCUG 43843 / 130Z): ddl (A6VQN1)
- Aeromonas hydrophila subsp. hydrophila (strain ATCC 7966 / DSM 30187 / BCRC 13018 / CCUG 14551 / JCM 1027 / KCTC 2358 / NCIMB 9240 / NCTC 8049): ddl (A0KKW8)
- Aeromonas salmonicida (strain A449): ddl (A4SN40)
- Afipia carboxidovorans (strain ATCC 49405 / DSM 1227 / KCTC 32145 / OM5) (Oligotropha carboxidovorans): ddl (B6JB38)
- Agrobacterium fabrum (strain C58 / ATCC 33970) (Agrobacterium tumefaciens (strain C58)): ddl (Q8UDN3)
- Albidiferax ferrireducens (strain ATCC BAA-621 / DSM 15236 / T118) (Rhodoferax ferrireducens): ddl (Q21SX1)
- Alcanivorax borkumensis (strain ATCC 700651 / DSM 11573 / NCIMB 13689 / SK2): ddl (Q0VS00)
- Aliivibrio fischeri (strain ATCC 700601 / ES114) (Vibrio fischeri): ddl (Q5E006)
- Aliivibrio fischeri (strain MJ11) (Vibrio fischeri): ddl (B5ETW5)
- Alkalilimnicola ehrlichii (strain ATCC BAA-1101 / DSM 17681 / MLHE-1): ddl (Q0A6K5)
- Anaeromyxobacter dehalogenans (strain 2CP-C): ddl (Q2IG33)
- Anaeromyxobacter dehalogenans (strain ATCC BAA-258 / DSM 21875 / 2CP-1): ddl (B8J8F1)
- Anaeromyxobacter sp. (strain Fw109-5): ddl (A7HH70)
- Anaeromyxobacter sp. (strain K): ddl (B4UES4)
- Anaplasma centrale: ddl (P35660)
- Anaplasma marginale (strain Florida): ddl (B9KHS3)
- Anaplasma marginale (strain St. Maries): ddl (Q5PBK2)
- Aquifex aeolicus (strain VF5): ddl (O66806)
- Aromatoleum aromaticum (strain DSM 19018 / LMG 30748 / EbN1) (Azoarcus sp. (strain EbN1)): ddl (Q5P6Z8)
- Arthrobacter sp. (strain FB24): ddl (A0JXX3)
- Azoarcus olearius: ddl (A1K3U8)
- Azobacteroides pseudotrichonymphae genomovar. CFP2: ddl (B6YQA7)
- Azorhizobium caulinodans (strain ATCC 43989 / DSM 5975 / JCM 20966 / LMG 6465 / NBRC 14845 / NCIMB 13405 / ORS 571): ddl (A8HZA8)
- Bacillus anthracis: ddl (Q81Q29)
- Bacillus anthracis (strain A0248): ddl (C3PB71)
- Bacillus anthracis (strain CDC 684 / NRRL 3495): ddl (C3LHM9)
- Bacillus cereus (strain ATCC 14579 / DSM 31 / CCUG 7414 / JCM 2152 / NBRC 15305 / NCIMB 9373 / NCTC 2599 / NRRL B-3711): ddlA (Q81D33), ddlB (Q81IU1)
- Bacillus cytotoxicus (strain DSM 22905 / CIP 110041 / 391-98 / NVH 391-98): ddl (A7GKE0)
- Bacillus licheniformis (strain ATCC 14580 / DSM 13 / JCM 2505 / CCUG 7422 / NBRC 12200 / NCIMB 9375 / NCTC 10341 / NRRL NRS-1264 / Gibson 46): ddl (Q65N65)
- Bacillus pumilus (strain SAFR-032): ddl (A8FA55)
- Bacillus subtilis (strain 168): ddl (P96612)
- Bacillus velezensis (strain DSM 23117 / BGSC 10A6 / LMG 26770 / FZB42) (Bacillus amyloliquefaciens subsp. plantarum): ddl (A7Z1L3)
- Bacteroides fragilis (strain ATCC 25285 / DSM 2151 / CCUG 4856 / JCM 11019 / LMG 10263 / NCTC 9343 / Onslow / VPI 2553 / EN-2): ddl (Q5LI31)
- Bacteroides fragilis (strain YCH46): ddl (Q64Z37)
- Bacteroides thetaiotaomicron (strain ATCC 29148 / DSM 2079 / JCM 5827 / CCUG 10774 / NCTC 10582 / VPI-5482 / E50): ddl (Q8A1F3)
- Bartonella bacilliformis (strain ATCC 35685 / KC583 / Herrer 020/F12,63): ddl (A1UTC2)
- Bartonella henselae (strain ATCC 49882 / DSM 28221 / CCUG 30454 / Houston 1) (Rochalimaea henselae): ddl (Q6G2Q8)
- Bartonella quintana (strain Toulouse) (Rochalimaea quintana): ddl (Q6FZ74)
- Bartonella tribocorum (strain DSM 28219 / CCUG 45778 / CIP 105476 / IBS 506): ddl (A9IWA2)
- Baumannia cicadellinicola subsp. Homalodisca coagulata: ddl (Q1LT82)
- Bdellovibrio bacteriovorus (strain ATCC 15356 / DSM 50701 / NCIMB 9529 / HD100): ddl (Q6MQ94)
- Beijerinckia indica subsp. indica (strain ATCC 9039 / DSM 1715 / NCIMB 8712): ddl (B2IGG3)
- Bifidobacterium adolescentis (strain ATCC 15703 / DSM 20083 / NCTC 11814 / E194a): ddl (A0ZZT4)
- Bifidobacterium animalis subsp. lactis (strain AD011): ddl (B8DVN7)
- Bifidobacterium longum (strain DJO10A): ddl (B3DTT9)
- Bifidobacterium longum (strain NCC 2705): ddl (Q8G7C4)
- Bifidobacterium longum subsp. infantis (strain ATCC 15697 / DSM 20088 / JCM 1222 / NCTC 11817 / S12): ddl (B7GU04)
- Blochmanniella floridana: ddl (Q7VRX1)
- Blochmanniella pennsylvanica (strain BPEN): ddl (Q492J5)
- Bordetella avium (strain 197N): ddl (Q2KVG4)
- Bordetella bronchiseptica (strain ATCC BAA-588 / NCTC 13252 / RB50) (Alcaligenes bronchisepticus): ddl (Q7WFS4)
- Bordetella parapertussis (strain 12822 / ATCC BAA-587 / NCTC 13253): ddl (Q7W4B6)
- Bordetella pertussis (strain Tohama I / ATCC BAA-589 / NCTC 13251): ddl (Q7VUQ5)
- Bordetella petrii (strain ATCC BAA-461 / DSM 12804 / CCUG 43448 / CIP 107267 / Se-1111R): ddl (A9I4V9)
- Borrelia duttonii (strain Ly): ddl (B5RL25)
- Borrelia garinii subsp. bavariensis (strain ATCC BAA-2496 / DSM 23469 / PBi) (Borreliella bavariensis): ddl (Q662G4)
- Borrelia hermsii (strain HS1 / DAH): ddl (B2RZR0)
- Borrelia recurrentis (strain A1): ddl (B5RR18)
- Borrelia turicatae (strain 91E135): ddl (A1QYZ4)
- Borreliella afzelii (strain PKo) (Borrelia afzelii): ddl (Q0SNW3)
- Borreliella burgdorferi (strain ATCC 35210 / DSM 4680 / CIP 102532 / B31) (Borrelia burgdorferi): ddl (O51218)
- Borreliella burgdorferi (strain ZS7) (Borrelia burgdorferi): ddl (B7J1D2)
- Bradyrhizobium diazoefficiens (strain JCM 10833 / BCRC 13528 / IAM 13628 / NBRC 14792 / USDA 110): ddlA (Q89GA7), ddlA (Q89PS5)
- Bradyrhizobium sp. (strain BTAi1 / ATCC BAA-1182): ddl (A5EMF5)
- Bradyrhizobium sp. (strain ORS 278): ddl (A4YRU4)
- Brucella anthropi (strain ATCC 49188 / DSM 6882 / CCUG 24695 / JCM 21032 / LMG 3331 / NBRC 15819 / NCTC 12168 / Alc 37) (Ochrobactrum anthropi): ddl (A6WZQ9)
- Brucella melitensis biotype 1 (strain ATCC 23456 / CCUG 17765 / NCTC 10094 / 16M): ddlA (Q8YHR9), ddlB (Q8YI63)
- Brucella suis biovar 1 (strain 1330): ddlA (Q8G044), ddlB (Q8FZP5)
- Buchnera aphidicola subsp. Baizongia pistaciae (strain Bp): ddl (P59435)
- Buchnera aphidicola subsp. Schizaphis graminum (strain Sg): ddl (O51927)
- Burkholderia ambifaria (strain ATCC BAA-244 / DSM 16087 / CCUG 44356 / LMG 19182 / AMMD) (Burkholderia cepacia (strain AMMD)): ddl (Q0BIJ9)
- Burkholderia ambifaria (strain MC40-6): ddl (B1YSS6)
- Burkholderia cenocepacia (strain ATCC BAA-245 / DSM 16553 / LMG 16656 / NCTC 13227 / J2315 / CF5610) (Burkholderia cepacia (strain J2315)): ddl (B4E6J0)
- Burkholderia cenocepacia (strain HI2424): ddl (A0K488)
- Burkholderia mallei (strain ATCC 23344): ddl (Q62GS9)
- Burkholderia mallei (strain NCTC 10229): ddl (A2S5U3)
- Burkholderia mallei (strain NCTC 10247): ddl (A3MR65)
- Burkholderia mallei (strain SAVP1): ddl (A1V0R6)
- Burkholderia multivorans (strain ATCC 17616 / 249): ddl (A9AI94)
- Burkholderia orbicola (strain AU 1054): ddl (Q1BZG1)
- Burkholderia orbicola (strain MC0-3): ddl (B1JV80)
- Burkholderia pseudomallei (strain 1106a): ddl (A3NZL3)
- Burkholderia pseudomallei (strain 1710b): ddl (Q3JNE1)
- Burkholderia pseudomallei (strain 668): ddl (A3NDW2)
- Burkholderia pseudomallei (strain K96243): ddl (Q63QJ9)
- Burkholderia thailandensis (strain ATCC 700388 / DSM 13276 / CCUG 48851 / CIP 106301 / E264): ddl (Q2SZI1)
- Burkholderia vietnamiensis (strain G4 / LMG 22486) (Burkholderia cepacia (strain R1808)): ddl (A4JB96)
- Caldanaerobacter subterraneus subsp. tengcongensis (strain DSM 15242 / JCM 11007 / NBRC 100824 / MB4) (Thermoanaerobacter tengcongensis): ddl (Q8R778)
- Caldicellulosiruptor bescii (strain ATCC BAA-1888 / DSM 6725 / KCTC 15123 / Z-1320) (Anaerocellum thermophilum): ddl (B9MLC6)
- Caldicellulosiruptor saccharolyticus (strain ATCC 43494 / DSM 8903 / Tp8T 6331): ddl (A4XJ89)
- Campylobacter concisus (strain 13826): ddl (A8Z6L3)
- Campylobacter jejuni (strain RM1221): ddl (Q5HUZ4)
- Campylobacter jejuni subsp. doylei (strain ATCC BAA-1458 / RM4099 / 269.97): ddl (A7H451)
- Campylobacter jejuni subsp. jejuni serotype O:2 (strain ATCC 700819 / NCTC 11168): ddl (Q9PPC2)
- Campylobacter jejuni subsp. jejuni serotype O:23/36 (strain 81-176): ddl (A1VZE6)
- Campylobacter jejuni subsp. jejuni serotype O:6 (strain 81116 / NCTC 11828): ddl (A8FLL1)
- Campylobacter lari (strain RM2100 / D67 / ATCC BAA-1060): ddl (B9KFX8)
- Carboxydothermus hydrogenoformans (strain ATCC BAA-161 / DSM 6008 / Z-2901): ddl (Q3ACF5)
- Caulobacter sp. (strain K31): ddl (B0T824)
- Caulobacter vibrioides (strain ATCC 19089 / CIP 103742 / CB 15) (Caulobacter crescentus): ddl (Q9A5A9)
- Cereibacter sphaeroides (strain ATCC 17023 / DSM 158 / JCM 6121 / CCUG 31486 / LMG 2827 / NBRC 12203 / NCIMB 8253 / ATH 2.4.1.) (Rhodobacter sphaeroides): ddl (Q3J4L8)
- Cereibacter sphaeroides (strain ATCC 17025 / ATH 2.4.3) (Rhodobacter sphaeroides): ddl (A4WQD9)
- Cereibacter sphaeroides (strain ATCC 17029 / ATH 2.4.9) (Rhodobacter sphaeroides): ddl (A3PHT2)
- Chelativorans sp. (strain BNC1): ddl (Q11GS8)
- Chlamydia caviae (strain ATCC VR-813 / DSM 19441 / 03DC25 / GPIC) (Chlamydophila caviae): murC/ddlA (Q821S4)
- Chlamydia muridarum (strain MoPn / Nigg): murC/ddl (Q9PLG1)
- Chlamydia pneumoniae (Chlamydophila pneumoniae): murC/ddl (Q9Z701)
- Chlamydia trachomatis serovar D (strain ATCC VR-885 / DSM 19411 / UW-3/Cx): murC/ddl (O84767)
- Chlorobaculum parvum (strain DSM 263 / NCIMB 8327) (Chlorobium vibrioforme subsp. thiosulfatophilum): ddl (B3QMS4)
- Chlorobaculum tepidum (strain ATCC 49652 / DSM 12025 / NBRC 103806 / TLS) (Chlorobium tepidum): ddl (Q8KCR8)
- Chlorobium chlorochromatii (strain CaD3): ddl (Q3AS55)
- Chlorobium limicola (strain DSM 245 / NBRC 103803 / 6330): ddl (B3EDF4)
- Chlorobium luteolum (strain DSM 273 / BCRC 81028 / 2530) (Pelodictyon luteolum): ddl (Q3B391)
- Chlorobium phaeobacteroides (strain BS1): ddl (B3EQ14)
- Chlorobium phaeobacteroides (strain DSM 266 / SMG 266 / 2430): ddl (A1BH06)
- Chlorobium phaeovibrioides (strain DSM 265 / 1930) (Prosthecochloris vibrioformis (strain DSM 265)): ddl (A4SE28)
- Chloroherpeton thalassium (strain ATCC 35110 / GB-78): ddl (B3QU24)
- Christiangramia forsetii (strain DSM 17595 / CGMCC 1.15422 / KT0803) (Gramella forsetii): ddl (A0M4U5)
- Chromobacterium violaceum (strain ATCC 12472 / DSM 30191 / JCM 1249 / CCUG 213 / NBRC 12614 / NCIMB 9131 / NCTC 9757 / MK): ddlA (Q7NV72), ddlB (Q7NQ01)
- Chromohalobacter israelensis (strain ATCC BAA-138 / DSM 3043 / CIP 106854 / NCIMB 13768 / 1H11) (Chromohalobacter salexigens): ddl (Q1QVG9)
- Citrifermentans bemidjiense (strain ATCC BAA-1014 / DSM 16622 / JCM 12645 / Bem) (Geobacter bemidjiensis): ddl (B5EBQ4)
- Clostridium acetobutylicum (strain ATCC 824 / DSM 792 / JCM 1419 / IAM 19013 / LMG 5710 / NBRC 13948 / NRRL B-527 / VKM B-1787 / 2291 / W): ddl (Q97F58)
- Clostridium beijerinckii (strain ATCC 51743 / NCIMB 8052) (Clostridium acetobutylicum): ddl (A6LQY8)
- Clostridium botulinum (strain 657 / Type Ba4): ddl (C3L065)
- Clostridium botulinum (strain ATCC 19397 / Type A): ddl (A7FPH8)
- Clostridium botulinum (strain Alaska E43 / Type E3): ddl (B2UY33)
- Clostridium botulinum (strain Eklund 17B / Type B): ddl (B2TPY4)
- Clostridium botulinum (strain Hall / ATCC 3502 / NCTC 13319 / Type A): ddl (A5HYZ6)
- Clostridium botulinum (strain Kyoto / Type A2): ddl (C1FSC4)
- Clostridium botulinum (strain Langeland / NCTC 10281 / Type F): ddl (A7GAL4)
- Clostridium botulinum (strain Loch Maree / Type A3): ddl (B1KV16)
- Clostridium botulinum (strain Okra / Type B1): ddl (B1IEG9)
- Clostridium kluyveri (strain ATCC 8527 / DSM 555 / NBRC 12016 / NCIMB 10680 / K1): ddl (A5N1C9)
- Clostridium kluyveri (strain NBRC 12016): ddl (B9E560)
- Clostridium novyi (strain NT): ddl (A0Q323)
- Clostridium perfringens (strain 13 / Type A): ddlA (Q8XKS9), ddlB (Q8XM71)
- Clostridium perfringens (strain SM101 / Type A): ddl (Q0STC3)
- Clostridium tetani (strain Massachusetts / E88): ddlA (Q897P8), ddlB (Q898Z5)
- Colwellia psychrerythraea (strain 34H / ATCC BAA-681) (Vibrio psychroerythus): ddl (Q47VR1)
- Coprothermobacter proteolyticus (strain ATCC 35245 / DSM 5265 / OCM 4 / BT): ddl (B5Y8C8)
- Corynebacterium aurimucosum (strain ATCC 700975 / DSM 44827 / CIP 107346 / CN-1) (Corynebacterium nigricans): ddl (C3PFZ9)
- Corynebacterium diphtheriae (strain ATCC 700971 / NCTC 13129 / Biotype gravis): ddl (Q6NHK6)
- Corynebacterium efficiens (strain DSM 44549 / YS-314 / AJ 12310 / JCM 11189 / NBRC 100395): ddl (Q8FPQ9)
- Corynebacterium glutamicum (strain ATCC 13032 / DSM 20300 / JCM 1318 / BCRC 11384 / CCUG 27702 / LMG 3730 / NBRC 12168 / NCIMB 10025 / NRRL B-2784 / 534): ddl (Q8NQV2)
- Corynebacterium glutamicum (strain R): ddl (A4QDT4)
- Corynebacterium jeikeium (strain K411): ddl (Q4JUX6)
- Corynebacterium urealyticum (strain ATCC 43042 / DSM 7109): ddl (B1VG49)
- Coxiella burnetii (strain CbuK_Q154) (Coxiella burnetii (strain Q154)): ddl (B6J7Z1)
- Coxiella burnetii (strain Dugway 5J108-111): ddl (A9KGD2)
- Coxiella burnetii (strain RSA 331 / Henzerling II): ddl (A9N8L3)
- Coxiella burnetii (strain RSA 493 / Nine Mile phase I): ddl (Q83BZ9)
- Cupriavidus metallidurans (strain ATCC 43123 / DSM 2839 / NBRC 102507 / CH34) (Ralstonia metallidurans): ddl (Q1LIM8)
- Cupriavidus necator (strain ATCC 17699 / DSM 428 / KCTC 22496 / NCIMB 10442 / H16 / Stanier 337) (Ralstonia eutropha): ddl (Q0K6M6)
- Cupriavidus pinatubonensis (strain JMP 134 / LMG 1197) (Cupriavidus necator (strain JMP 134)): ddl (Q46WZ6)
- Cupriavidus taiwanensis (strain DSM 17343 / BCRC 17206 / CCUG 44338 / CIP 107171 / LMG 19424 / R1) (Ralstonia taiwanensis (strain LMG 19424)): ddl (B3R6V7)
- Dechloromonas aromatica (strain RCB): ddl (Q47AA6)
- Deinococcus geothermalis (strain DSM 11300 / CIP 105573 / AG-3a): ddl (Q1IWG9)
- Deinococcus radiodurans (strain ATCC 13939 / DSM 20539 / JCM 16871 / CCUG 27074 / LMG 4051 / NBRC 15346 / NCIMB 9279 / VKM B-1422 / R1): ddl (Q9RXF1)
- Delftia acidovorans (strain DSM 14801 / SPH-1): ddl (A9BUK8)
- Desulforamulus reducens (strain ATCC BAA-1160 / DSM 100696 / MI-1) (Desulfotomaculum reducens): ddl (A4J5G8)
- Desulforudis audaxviator (strain MP104C): ddl (B1I3W6)
- Desulfotalea psychrophila (strain LSv54 / DSM 12343): ddl (Q6ASD8)
- Desulfovibrio desulfuricans (strain ATCC 27774 / DSM 6949 / MB): ddl (B8IZ52)
- Dichelobacter nodosus (strain VCS1703A): ddl (A5EY21)
- Dinoroseobacter shibae (strain DSM 16493 / NCIMB 14021 / DFL 12): ddl (A8LS60)
- Ectopseudomonas mendocina (strain ymp) (Pseudomonas mendocina): ddl (A4XQS6)
- Enterococcus faecalis (strain ATCC 700802 / V583): ddl (Q47758)
- Enterococcus gallinarum: ddl (Q47823)
- Enterococcus hirae (strain ATCC 9790 / DSM 20160 / JCM 8729 / LMG 6399 / NBRC 3181 / NCIMB 6459 / NCDO 1258 / NCTC 12367 / WDCM 00089 / R): ddl (Q47827)
- Erwinia tasmaniensis (strain DSM 17950 / CFBP 7177 / CIP 109463 / NCPPB 4357 / Et1/99): ddl (B2VD93)
- Erythrobacter litoralis (strain HTCC2594): ddl (Q2NCY7)
- Escherichia coli (strain K12): ddlA (P0A6J8), ddlB (P07862)
- Escherichia coli O157:H7: ddlA (P0A6J9), ddlB (Q8X9Y6)
- Escherichia coli O6:H1 (strain CFT073 / ATCC 700928 / UPEC): ddlA (Q8FKE3), ddlB (Q8FL63)
- Fervidobacterium nodosum (strain ATCC 35602 / DSM 5306 / Rt17-B1): ddl (A7HNE8)
- Finegoldia magna (strain ATCC 29328 / DSM 20472 / WAL 2508) (Peptostreptococcus magnus): ddl (B0S093)
- Flavobacterium johnsoniae (strain ATCC 17061 / DSM 2064 / JCM 8514 / BCRC 14874 / CCUG 350202 / NBRC 14942 / NCIMB 11054 / UW101) (Cytophaga johnsonae): ddl (A5FGN3)
- Flavobacterium psychrophilum (strain ATCC 49511 / DSM 21280 / CIP 103535 / JIP02/86): ddl (A6GXD5)
- Francisella philomiragia subsp. philomiragia (strain ATCC 25017 / CCUG 19701 / FSC 153 / O#319-036): ddl (B0TVX5)
- Francisella tularensis subsp. holarctica (strain FTNF002-00 / FTA): ddl (A7NET9)
- Francisella tularensis subsp. holarctica (strain LVS): ddl (Q2A182)
- Francisella tularensis subsp. holarctica (strain OSU18): ddl (Q0BK01)
- Francisella tularensis subsp. novicida (strain ATCC 15482 / CCUG 33449 / U112): ddl (A0Q4A6)
- Francisella tularensis subsp. tularensis (strain FSC 198): ddl (Q14JP9)
- Francisella tularensis subsp. tularensis (strain SCHU S4 / Schu 4): ddl (Q5NI96)
- Francisella tularensis subsp. tularensis (strain WY96-3418): ddl (A4J053)
- Frankia casuarinae (strain DSM 45818 / CECT 9043 / HFP020203 / CcI3): ddl (Q2J6Y1)
- Fusobacterium nucleatum subsp. nucleatum (strain ATCC 25586 / DSM 15643 / BCRC 10681 / CIP 101130 / JCM 8532 / KCTC 2640 / LMG 13131 / VPI 4355): ddl (Q8RDQ4)
- Geobacillus kaustophilus (strain HTA426): ddl (Q5L3H2)
- Geobacillus thermodenitrificans (strain NG80-2): ddl (A4IJS8)
- Geobacter sp. (strain M21): ddl (C6DZK9)
- Geobacter sulfurreducens (strain ATCC 51573 / DSM 12127 / PCA): ddl (Q748D8)
- Geotalea uraniireducens (strain Rf4) (Geobacter uraniireducens): ddl (A5G8J7)
- Glaesserella parasuis serovar 5 (strain SH0165) (Haemophilus parasuis): ddl (B8F3B8)
- Gloeobacter violaceus (strain ATCC 29082 / PCC 7421): ddl (Q7NNW1)
- Gloeothece citriformis (strain PCC 7424) (Cyanothece sp. (strain PCC 7424)): ddl (B7K991)
- Gluconobacter oxydans (strain 621H) (Gluconobacter suboxydans): ddl (Q5FUJ2)
- Granulibacter bethesdensis (strain ATCC BAA-1260 / CGDNIH1): ddl (Q0BV28)
- Haemophilus ducreyi (strain 35000HP / ATCC 700724): ddl (Q7VMY2)
- Haemophilus influenzae (strain 86-028NP): ddl (Q4QLF6)
- Haemophilus influenzae (strain ATCC 51907 / DSM 11121 / KW20 / Rd): ddl (P44405)
- Haemophilus influenzae (strain PittEE): ddl (A5UCW6)
- Haemophilus influenzae (strain PittGG): ddl (A5UIR4)
- Halalkalibacterium halodurans (strain ATCC BAA-125 / DSM 18197 / FERM 7344 / JCM 9153 / C-125) (Bacillus halodurans): ddl (Q9KCF0)
- Halorhodospira halophila (strain DSM 244 / SL1) (Ectothiorhodospira halophila (strain DSM 244 / SL1)): ddl (A1WYU0)
- Halothermothrix orenii (strain H 168 / OCM 544 / DSM 9562): ddl (B8CWI5)
- Hamiltonella defensa subsp. Acyrthosiphon pisum (strain 5AT): ddl (C4K734)
- Helicobacter acinonychis (strain Sheeba): ddl (Q17XZ1)
- Helicobacter hepaticus (strain ATCC 51449 / 3B1): ddl (Q7VJW2)
- Helicobacter pylori (strain ATCC 700392 / 26695) (Campylobacter pylori): ddl (P56191)
- Helicobacter pylori (strain HPAG1): ddl (Q1CTD3)
- Helicobacter pylori (strain J99 / ATCC 700824) (Campylobacter pylori J99): ddl (Q9ZLA5)
- Helicobacter pylori (strain P12): ddl (B6JLX1)
- Helicobacter pylori (strain Shi470): ddl (B2UT94)
- Heliobacterium modesticaldum (strain ATCC 51547 / Ice1): ddl (B0TAZ6)
- Herminiimonas arsenicoxydans: ddl (A4G8T6)
- Herpetosiphon aurantiacus (strain ATCC 23779 / DSM 785 / 114-95): ddl (A9B406)
- Histophilus somni (strain 129Pt) (Haemophilus somnus): ddl (Q0I1D1)
- Histophilus somni (strain 2336) (Haemophilus somnus): ddl (B0US69)
- Hydrogenovibrio crunogenus (strain DSM 25203 / XCL-2) (Thiomicrospira crunogena): ddl (Q31I42)
- Hyphomonas neptunium (strain ATCC 15444): ddl (Q0C570)
- Idiomarina loihiensis (strain ATCC BAA-735 / DSM 15497 / L2-TR): ddl (Q5R0N1)
- Jannaschia sp. (strain CCS1): ddl (Q28NP2)
- Janthinobacterium sp. (strain Marseille) (Minibacterium massiliensis): ddl (A6T2F6)
- Kineococcus radiotolerans (strain ATCC BAA-149 / DSM 14245 / SRS30216): ddl (A6W7R2)
- Kocuria rhizophila (strain ATCC 9341 / DSM 348 / NBRC 103217 / DC2201): ddl (B2GFL1)
- Lacticaseibacillus casei (strain BL23) (Lactobacillus casei): ddl (B3W7C1)
- Lacticaseibacillus paracasei (strain ATCC 334 / BCRC 17002 / CCUG 31169 / CIP 107868 / KCTC 3260 / NRRL B-441) (Lactobacillus paracasei): ddl (Q03CR5)
- Lactiplantibacillus plantarum (strain ATCC BAA-793 / NCIMB 8826 / WCFS1) (Lactobacillus plantarum): ddl (Q88UV8)
- Lactobacillus acidophilus (strain ATCC 700396 / NCK56 / N2 / NCFM): ddl (Q5FMN6)
- Lactobacillus delbrueckii subsp. bulgaricus (strain ATCC 11842 / DSM 20081 / BCRC 10696 / JCM 1002 / NBRC 13953 / NCIMB 11778 / NCTC 12712 / WDCM 00102 / Lb 14): ddl (Q1G7Q5)
- Lactobacillus delbrueckii subsp. bulgaricus (strain ATCC BAA-365 / Lb-18): ddl (Q04CI2)
- Lactobacillus gasseri (strain ATCC 33323 / DSM 20243 / BCRC 14619 / CIP 102991 / JCM 1131 / KCTC 3163 / NCIMB 11718 / NCTC 13722 / AM63): ddl (Q046V3)
- Lactobacillus helveticus (strain DPC 4571): ddl (A8YWP6)
- Lactobacillus johnsonii (strain CNCM I-12250 / La1 / NCC 533): ddl (Q74LS5)
- Lactococcus lactis subsp. cremoris (strain MG1363): ddl (A2RI72)
- Lactococcus lactis subsp. cremoris (strain SK11): ddl (Q031X8)
- Lactococcus lactis subsp. lactis (strain IL1403) (Streptococcus lactis): ddl (Q9CIL5)
- Laribacter hongkongensis (strain HLHK9): ddl (C1D5L4)
- Latilactobacillus sakei subsp. sakei (strain 23K) (Lactobacillus sakei subsp. sakei): ddl (Q38ZM8)
- Lawsonia intracellularis (strain PHE/MN1-00): ddl (Q1MQJ1)
- Legionella pneumophila (strain Corby): ddl (A5IAW4)
- Legionella pneumophila (strain Lens): ddl (Q5WTI9)
- Legionella pneumophila (strain Paris): ddl (Q5X1S8)
- Legionella pneumophila subsp. pneumophila (strain Philadelphia 1 / ATCC 33152 / DSM 7513): ddl (Q5ZSA7)
- Leptospira biflexa serovar Patoc (strain Patoc 1 / ATCC 23582 / Paris): ddl (B0SS77)
- Leptospira biflexa serovar Patoc (strain Patoc 1 / Ames): ddl (B0S9U5)
- Leptospira borgpetersenii serovar Hardjo-bovis (strain JB197): ddl (Q04RK6)
- Leptospira borgpetersenii serovar Hardjo-bovis (strain L550): ddl (Q052B5)
- Leptospira interrogans serogroup Icterohaemorrhagiae serovar Lai (strain 56601): ddl (Q8F4I2)
- Leptospira interrogans serogroup Icterohaemorrhagiae serovar copenhageni (strain Fiocruz L1-130): ddl (Q72R93)
- Leuconostoc citreum (strain KM20): ddl (B1MWZ3)
- Leuconostoc mesenteroides: ddl (Q48745)
- Leuconostoc mesenteroides subsp. mesenteroides (strain ATCC 8293 / DSM 20343 / BCRC 11652 / CCM 1803 / JCM 6124 / NCDO 523 / NBRC 100496 / NCIMB 8023 / NCTC 12954 / NRRL B-1118 / 37Y): ddl (Q03ZI1)
- Levilactobacillus brevis (strain ATCC 367 / BCRC 12310 / CIP 105137 / JCM 1170 / LMG 11437 / NCIMB 947 / NCTC 947) (Lactobacillus brevis): ddl (Q03QZ9)
- Ligilactobacillus salivarius (strain UCC118) (Lactobacillus salivarius): ddl (Q1WT60)
